Mercury
Labeo catla, Comparative Toxicogenomics Database, MeSH D008628

Mercury affects the glycosylation of protein:
- CRP (PMID 12151716)

Mercury results in increased expression of protein:
- CRP (PMID 12151716)
